# miR-155
Type: microRNA
Organism: Homo sapiens
Identifier: URS000062749E_9606

Curated causal relations that act on it:
1. FLT3 (Receptor-type tyrosine-protein kinase FLT3) increases the expression of miR-155 (microRNA) by transcriptional regulation.
  Evidence (PMID 25477897; Mus musculus): The three miR-29 family members in mouse bone marrow cells reduced the level of TET2 as well as its metabolic by-product, 5hmC
2. JUN (Transcription factor Jun) increases the expression of miR-155 (microRNA) by transcriptional regulation.
  Evidence (PMID 24708856; Homo sapiens): We found overexpression of miR-155 led to increase in cJUN, FOS and TRIB2, and decrease in MEIS1, GFI1, cMYC and JARID2.
3. NfKb-p65/p50 (complex: NFKB1, RELA) up-regulates the quantity of miR-155 (microRNA) by transcriptional regulation (indirect).
  Evidence (PMID 26055960; Homo sapiens): Our results suggest that activating mutation of FLT3 in AML can lead, to increased expression of miR-155, which then causes down-regulation of SPI1 and CEBPB and consequently causes block of myeloid differentiation.
4. NfKb-p65/p50 (complex: NFKB1, RELA) increases the expression of miR-155 (microRNA) by transcriptional regulation (indirect).
  Evidence (PMID 18619954; Mus musculus): We found that directed expression of MRFs in the neural tube of chicken embryos induced ectopic expression of miR-1 and miR-206. Conversely, the lack of Myf5 but not of MyoD resulted in a loss of miR-1 and miR-206 expression.
5. RUNX1 (Runt-related transcription factor 1) increases the expression of miR-155 (microRNA) by transcriptional regulation (indirect).
  Evidence (PMID 26910834; Homo sapiens): RUNX1high was positively associated with miR-155, miR-125a, miR-99b, miR-133a, miR-130a, miR-25 and miR-92a-1. MiR-155 was previously found to function as an oncogene in CN-AML
6. SPI1 (Transcription factor PU.1) increases the expression of miR-155 (microRNA) by transcriptional regulation (indirect).
  Evidence (PMID 25092144; Homo sapiens): We showed a strong induction of miR-155 promoter activity by p65. We demonstrate that NF-κB (p65) directly binds to the miR-155 promoter in FLT3-ITD-associated MV4;11 cells.
7. STAT5A (Signal transducer and activator of transcription 5A) increases the expression of miR-155 (microRNA) by transcriptional regulation (indirect).
  Evidence (PMID 23132946; Homo sapiens): We then showed that ectopic expression of MLL fusion genes in both human and mouse normal hematopoietic stem/progenitor cells could significantly down-regulate endogenous expression of miR-495 and that the depletion of MLL fusions resulted in the up-regulation of miR-495. Thus, our data suggest that there is an MLL-fusion–mediated negative regulation of the production of miR-495 in hematopoietic cells.